MNXR129346: reaction in the MetaNetX namespace

Reaction: sulfate (MNXM58) + NADP(+) (MNXM5) + L-cysteine (MNXM738068) = S-sulfo-L-cysteine (MNXM732924) + NADPH (MNXM738702)
Not balanced or not checked.
Compounds:
- sulfate (MNXM58; chebi:16189), O4S, charge -2, SMILES O=S(=O)([O-])[O-]
- NADP(+) (MNXM5; chebi:58349), C21H25N7O17P3, charge -3, SMILES NC(=O)C1=CC=C[N+]([C@@H]2O[C@H](COP(=O)([O-])OP(=O)([O-])OC[C@H]3O[C@@H](N4C=NC5=C4N=CN=C5N)[C@H](OP(=O)([O-])[O-])[C@@H]3O)[C@@H](O)[C@H]2O)=C1
- L-cysteine (MNXM738068; chebi:35235), C3H7NO2S, charge 0, SMILES [NH3+][C@@H](CS)C(=O)[O-]
- S-sulfo-L-cysteine (MNXM732924; chebi:62225), C3H6NO5S2, charge -1, SMILES [NH3+][C@@H](CSS(=O)(=O)[O-])C(=O)[O-]
- NADPH (MNXM738702; chebi:57783), C21H26N7O17P3, charge -4, SMILES NC(=O)C1=CN([C@@H]2O[C@H](COP(=O)([O-])OP(=O)([O-])OC[C@H]3O[C@@H](N4C=NC5=C4N=CN=C5N)[C@H](OP(=O)([O-])[O-])[C@@H]3O)[C@@H](O)[C@H]2O)C=CC1

The same reaction in each source database:
- SABIO-RK 10000: H+ + NADPH + S-Sulfo-L-cysteine = L-Cysteine + NADP+ + Sulfate
